Iopanoic Acid
Danio rerio, Comparative Toxicogenomics Database, MeSH D007480

Interactions in context:
- [Propylthiouracil co-treated with Iopanoic Acid] results in increased expression of MYH7 protein (PMID 36822074)

Effects on cell and tissue processes:
- [Propylthiouracil co-treated with Iopanoic Acid] results in decreased aerobic respiration, in Tail, Muscles, Mitochondria (PMID 36822074)
- [Propylthiouracil co-treated with Iopanoic Acid] results in decreased cAMP-dependent protein kinase activity, in Muscles (PMID 36822074)
- Iopanoic Acid results in decreased eye pigmentation, in Embryo, Nonmammalian, Eye (PMID 26433919)
- Iopanoic Acid affects otic vesicle development, in Embryo, Nonmammalian (PMID 26433919)
